AFF1: pathway-derived functional interactions
Reactome functional interaction network. Organism: Homo sapiens.

AFF1 is acted on by [expression control] FOS.